Curated chemical-gene interactions, Comparative Toxicogenomics Database
Organism: Mus musculus

The compound binds to protein:
- Drd2 (PMID 12673668)

The compound binds to protein alternative form:
- Drd2 (PMID 12476322)

The compound results in increased phosphorylation of protein:
- Ppp1r1b (PMID 12064480)

Interactions in context:
- the compound inhibits the reaction [[[Apomorphine binds to and results in increased activity of DRD1 protein] co-treated with [Apomorphine binds to and results in increased activity of DRD2 protein]] results in decreased susceptibility to Pentylenetetrazole] (PMID 8103921)
- Amlodipine inhibits the reaction [the compound binds to DRD2 protein] (PMID 9533112)
- bisphenol A promotes the reaction [the compound binds to DRD2 protein] (PMID 20169576)
- Diltiazem inhibits the reaction [the compound binds to DRD2 protein] (PMID 9533112)
- DRD2 protein alternative form results in increased susceptibility to the compound (PMID 12476322)
- Flunarizine inhibits the reaction [the compound binds to DRD2 protein] (PMID 9533112)
- manidipine inhibits the reaction [the compound binds to DRD2 protein] (PMID 9533112)
- Verapamil inhibits the reaction [the compound binds to DRD2 protein] (PMID 9533112)
- the compound inhibits the reaction [Methamphetamine results in increased expression of GFAP protein] (PMID 16088948)
- the compound inhibits the reaction [Dronabinol results in increased activity of MAPK1 protein] (PMID 11553284)
- the compound inhibits the reaction [Dronabinol results in increased activity of MAPK3 protein] (PMID 11553284)
- NR4A1 affects the susceptibility to the compound (PMID 14603264)
- the compound inhibits the reaction [Methamphetamine results in increased expression of PLAT mRNA] (PMID 15659235)
- the compound inhibits the reaction [Methamphetamine results in decreased expression of TH protein] (PMID 16088948)

Compound: Raclopride (MeSH D020891)
